Pathway: L-histidine degradation into L-glutamate
Organism: Caulobacter sp. (strain K31)

Class: Amino-acid degradation

Sub-pathway: N-formimidoyl-L-glutamate from L-histidine
Step 1 of 3: Histidine ammonia-lyase, gene hutH (Caul_1297), UniProt B0SYU6, EC 4.3.1.3
  L-histidine = trans-urocanate + NH4(+) [RHEA:21232]
  Location: Cytoplasm
  Evidence for the pathway: by sequence model
Step 2 of 3: Urocanate hydratase, gene hutU (Caul_1295), UniProt B0SYU4, EC 4.2.1.49
  4-imidazolone-5-propanoate = trans-urocanate + H2O [RHEA:13101]
  Cofactors: NAD(+)
  Location: Cytoplasm
  Evidence for the pathway: by sequence model
Step 3 of 3: Imidazolonepropionase, gene hutI (Caul_1298), UniProt B0SYU7, EC 3.5.2.7
  4-imidazolone-5-propanoate + H2O = N-formimidoyl-L-glutamate [RHEA:23660]
  Cofactors: Zn(2+), Fe(3+)
  Location: Cytoplasm
  Function: Catalyzes the hydrolytic cleavage of the carbon-nitrogen bond in imidazolone-5-propanoate to yield N-formimidoyl-L-glutamate. It is the third step in the universal histidine degradation pathway.
  Evidence for the pathway: by sequence model
